A compound

Properties:
* Formula: C18H16OSi
* Exact mass: 276.097
* Mol weight: 276.4045

The compound described above: Triphenylsilanol
KEGG compound C14549
Also called: Triphenylhydroxysilane

Cross-references:
* CAS: 791-31-1
* PubChem: 17395549
* ChEBI: 35035
* NIKKAJI: J48.154H
